Protein: ADORA2A (adenosine A2a receptor)
Species: Canis lupus familiaris
Database: PhosphoSitePlus regulatory sites
Protein type: GPCR, family 1; Membrane protein, integral; Membrane protein, multi-pass; Receptor, GPCR
UniProt: P11617

Modified sites with a known effect (1):
- T298 phosphorylation: RIREFRQtFRKIIRS | function: receptor desensitization, altered | note: The integrity of T298 is essential for short-term but not long-term desensitization of A2aAR function. | PMID 9020781
